Compound: Sennoside D
KEGG compound C16798

[Properties]
- Formula: C42H40O19
- Exact mass: 848.2164
- Mol weight: 848.75

[Classification]
- Lipids > PK  Polyketides > PK13 Aromatic polyketides > PK1304 Anthracenes and phenanthrenes
- Phytochemical compounds > Polyketides > Anthraquinones > Anthrone type
- Glycosides > O-glycosides > Anthraquinone glycosides
- Dietary phytochemicals [br08012.html] > Other phytochemicals

[Cross-references]
- CAS: 37271-17-3
- PubChem: 96023322
- NIKKAJI: J562.670F
